Text mining of the figure suggests these Homo sapiens genes: PEPC, C3, CS

Caption: Principal day–night carbon fluxes and associated carboxylate metabolism in photosynthetic mesophyll cells, highlighting similarities and differences between crassulacean acid metabolism (CAM) plants and C3 plants. The schemes are modelled on the format used by Schiller & Bräutigam () and show steady‐state operation of the cycles over the 24 h period. For simplicity, details of the energetics of the pathways, subcellular compartmentation and charges (dissociation states) of the metabolites have been omitted, but further information can be found in Winter & Smith (); Holtum et al. () and Shameer et al. (). Additional internal sources of CO2, such as the tricarboxylic acid (TCA) cycle, oxidative pentose phosphate pathway and photorespiration, are not shown explicitly. The dashed lines to and from storage carbohydrate indicate multi‐step pathways. The central vacuole is shown schematically, but in mature mesophyll cells can typically occupy ≥ 90% of the cell volume. (a) In CAM plants, net nocturnal CO2 fixation via phosphoenolpyruvate (PEP) carboxylase (PEPC) results in vacuolar accumulation of malic acid (2 H+ per malate); this is mobilized in the following daytime and decarboxylated (either via NAD(P)‐ME, as shown, or in some CAM plants via PEP carboxykinase), with the CO2 released behind closed stomata at high concentration being refixed by Rubisco in the Calvin–Benson–Bassham (CBB) cycle. In some CAM plants there is significant nocturnal synthesis and vacuolar accumulation of citric acid: this is not associated with net fixation of CO2, but on remobilization in the following daytime, the citrate supplies carbon skeletons for assimilation via glutamate dehydrogenase (GDH) and glutamine synthetase (the latter not shown explicitly). Nocturnal acid accumulation requires net influx of H+ into the vacuole, which is driven by the tonoplast H+ pump(s) (see main text). The vacuole also contains a background pool of organic acids that does not oscillate during the day–night cycle. Carbon skeletons required to support nocturnal acid accumulation are provided by glycolytic breakdown of storage carbohydrate (usually chloroplastic starch/glucan, but significant vacuolar hexose in some species), which is regenerated by gluconeogenesis in the light period. (b) In C3 plants, citrate synthesis and vacuolar accumulation also occur at night, but malate accumulation (and fumarate in some species) typically occurs during the daytime, which provides charge‐ and pH‐balancing for light‐dependent nitrate assimilation (light grey box). In some plants such as Arabidopsis thaliana, citrate and malate fluxes can be of similar magnitude, as shown here to achieve flux balance across the vacuolar membrane, but diel carboxylate accumulation and remobilization are not charge‐balanced by H+ and so do not result in vacuolar pH changes during the day–night cycle (see Table ). AcCoA, acetyl‐CoA; ACO, aconitase; CA, carbonic anhydrase; [CH2O], sugars/carbohydrate; CS, citrate synthase; ICDH, isocitrate dehydrogenase; MDH, malate dehydrogenase; ME, malic enzyme; NiR, nitrite reductase; NR, nitrate reductase; OAA, oxaloacetate; 2‐OG, 2‐oxoglutarate; PDH, pyruvate dehydrogenase; PK, pyruvate kinase; PPDK, pyruvate, Pi dikinase.
Paper: CAM photosynthesis: the acid test. Klaus Winter, et al. New Phytol. 2022 Jan;233(2):599-609. PMC9298356, F1
Pathway figure: CAM photosynthesis: the acid test
